MNXR153797: Oxidation of 4-OH-midazolam to 1,4-Dihydroxy-midazolam in hepatocytes

Reaction: 4-hydroxymidazolam (MNXM151195) + H(+) (MNXM1) + O2 (MNXM735438) + NADPH (MNXM738702) = NADP(+) (MNXM5) + 1',4-dihydroxymidazolam (MNXM747905) + H2O (WATER)
Mass and charge balanced.
Compounds:
- 4-hydroxymidazolam (MNXM151195; chebi:145331), C18H13ClFN3O, charge 0, SMILES CC1=NC=C2C(O)N=C(C3=CC=CC=C3F)C3=C(C=CC(Cl)=C3)N21
- H(+) (MNXM1; mnx:PROTON), H, charge 1, SMILES [H+]
- O2 (MNXM735438; chebi:15379), O2, charge 0, SMILES O=O
- NADPH (MNXM738702; chebi:57783), C21H26N7O17P3, charge -4, SMILES NC(=O)C1=CN([C@@H]2O[C@H](COP(=O)([O-])OP(=O)([O-])OC[C@H]3O[C@@H](N4C=NC5=C4N=CN=C5N)[C@H](OP(=O)([O-])[O-])[C@@H]3O)[C@@H](O)[C@H]2O)C=CC1
- NADP(+) (MNXM5; chebi:58349), C21H25N7O17P3, charge -3, SMILES NC(=O)C1=CC=C[N+]([C@@H]2O[C@H](COP(=O)([O-])OP(=O)([O-])OC[C@H]3O[C@@H](N4C=NC5=C4N=CN=C5N)[C@H](OP(=O)([O-])[O-])[C@@H]3O)[C@@H](O)[C@H]2O)=C1
- 1',4-dihydroxymidazolam (MNXM747905; chebi:145332), C18H13ClFN3O2, charge 0, SMILES OCC1=NC=C2C(O)N=C(C3=CC=CC=C3F)C3=C(C=CC(Cl)=C3)N21
- H2O (WATER; mnx:WATER), H2O, charge 0, SMILES [H]O[H]

The same reaction in each source database:
- BiGG 14HMDZALThr (Oxidation of 4-OH-midazolam to 1,4-Dihydroxy-midazolam in hepatocytes): H2O H2O + Nicotinamide adenine dinucleotide phosphate + 1,4-Dihydroxy-midazolam = H+ + Nicotinamide adenine dinucleotide phosphate - reduced + O2 O2 + 4-OH-midazolam
- VMH 14HMDZALThr: O2 + h + Nicotinamide adenine dinucleotide phosphate - reduced + 4-OH-midazolam => Water + Nicotinamide adenine dinucleotide phosphate + 1,4-Dihydroxy-midazolam
